Pathway figure: Metabolic pathways for TAG biosynthesis in green algae
Paper: Triacylglycerol is produced from starch and polar lipids in the green alga Dunaliella tertiolecta. Uri Pick, et al. J Exp Bot. 2017 Oct 13;68(17):4939-4950. PMC5853294, F1
Possible Homo sapiens genes, matched automatically to the figure's text: PC, MAG, FAS

Caption: Metabolic pathways for TAG biosynthesis in green algae. FA synthesis pathways: (1) integration of newly assimilated carbon; (2) degradation of pre-formed polar lipids. (3) degradation of starch. Enzymes and substrates that are up-regulated under N deprivation are marked in italics. TAG synthesis pathways: (A) the Kennedy pathway, (B) PC acyl editing. CE, chloroplast envelope; Cyt, cytoplasm; FAS, fatty acid synthase pathway; ACP, acyl-carrier protein; PEP, phosphoenol pyruvate; PGA, 3-phosphoglyceric acid; G3P, glycerol-3-phosphate; PtdA, phosphatidic acid; MAG, monoacylglycerol; DAG, diacylglycerol; LPC, lyso-phosphatidylcholine; PDAT, phospholipid diacylglycerol acyltransferase; DGAT, diacylglycerol acyltransferase. (This figure is available in colour at JXB online.)
